Pathway figure: The activation of SRC family kinases and focal adhesion kinase with the loss of the amplified, mutated EGFR gene contributes to the resistance to afatinib, erlotinib and osimertinib in human lung cancer cells
Paper: The activation of SRC family kinases and focal adhesion kinase with the loss of the amplified, mutated EGFR gene contributes to the resistance to afatinib, erlotinib and osimertinib in human lung cancer cells. Yuichi Murakami, et al. Oncotarget. 2017 Sep 19;8(41):70736-70751. PMC5642590, F6

Caption: Cell growth and survival of the parental drug-sensitive cell harboring activated mutant EGFR depends upon an amplified activated EGFR-driven PI3K/AKT pathway that is highly susceptible to afatinib. In contrast, in afatinib drug-resistant cells, expression of the activated mutant EGFR is markedly reduced because of the loss of EGFR gene amplification. Conversely, SFK/FAK activation contributes to growth, survival, and migration of afatinib-resistant cells.
